Reactions and enzymes of one metabolic pathway
1. ATP + L-homoserine = ADP + O-phospho-L-homoserine
   enzyme: homoserine kinase (EC 2.7.1.39) [Saccharomyces cerevisiae S288C THR1; Escherichia coli K-12 thrB; Arabidopsis thaliana HSK; Bacillus subtilis subsp. subtilis str. 168 thrB]
   note: natural substrates
   ids: KEGG R01771; MetaCyc HOMOSERKIN-RXN; SABIO-RK 1866; BRENDA BR47776
2. O-phospho-L-homoserine + H2O = L-threonine + phosphate
   enzyme: threonine synthase (EC 4.2.3.1) [Saccharomyces cerevisiae S288C THR4; Escherichia coli K-12 thrC; Arabidopsis thaliana TS1, TS2; Bacillus subtilis subsp. subtilis str. 168 thrC]
   note: possibly two-step reaction (phospho-lyase, hydro-lyase); natural substrates
   ids: KEGG R01466; MetaCyc THRESYN-RXN; SABIO-RK 1642; BRENDA BR16083
Gene names in square brackets are Swiss-Prot proteins with that EC number.

Pathway: L-threonine biosynthesis (MetaCyc pathway; reactions matched in BKMS-react)